CA15P1 (Homo sapiens): relations recorded in Comparative Toxicogenomics Database

CA15P1 is affected by aflatoxin B1 [PMID 32234424].